Pathway figure: Impact of Maternal Food Restriction on Heart Proteome in Appropriately Grown and Growth-Restricted Wistar—Rat Offspring
Paper: Impact of Maternal Food Restriction on Heart Proteome in Appropriately Grown and Growth-Restricted Wistar—Rat Offspring. Andreas Zouridis, et al. Nutrients. 2021 Feb;13(2):466. PMC7912475, F2
Automatic matches of the figure's words to Homo sapiens gene names (unchecked): PIKFYVE, TTN, GRB2, RHOA, COMP, ENG, ABL1, MYLK, MAP2K2, ACTR2, ARPC2, RRAS2, ILK, AKT2, AKT1, ACE2, AGTR1, APLN, APLNR
Automatic matches of the figure's words to Mus musculus gene names (unchecked): Pikfyve, Ttn, Grb2, Rhoa, Cat2, Comp, Ad, ras, Eng, Abl1, Mylk, Map2k2, Actr2, Arpc2, Rras2, Ilk, Akt2, fa, Akt1, Lar, Ace2, act, Apln, Aplnr

Caption: Ingenuity Pathway Analysis of differentially expressed proteins in FGR compared to control showed (a) decreased integrin signaling and (b) decreased apelin cardiac fibroblast signaling pathway.
